Caption: Hypothetical pathway for the synthesis of nervonic acid in infants.
Paper: Quantification of Nervonic Acid in Human Milk in the First 30 Days of Lactation: Influence of Lactation Stages and Comparison with Infant Formulae. Jiahui Yu, et al. Nutrients. 2019 Aug;11(8):1892. PMC6723218, F4
Pathway figure: Hypothetical pathway for the synthesis of nervonic acid in infants
